Pathway: trehalose degradation
Organism: Mycolicibacterium smegmatis (strain ATCC 700084 / mc(2)155) (Mycobacterium smegmatis)

Class: Glycan degradation

Sub-pathway: D-glucose from alpha,alpha-trehalose
Step 1 of 1: Trehalase, gene MSMEG_4535, UniProt A0R0W9, EC 3.2.1.28
  alpha,alpha-trehalose + H2O = alpha-D-glucose + beta-D-glucose [RHEA:32675] PMID:17319935
  Cofactors: Mg(2+), phosphate
  Regulation: Inhibited by pyrophosphate and polyphosphates. Also competitively inhibited by validoxylamine and castanospermine, but not by trehazolin.
  Function: Catalyzes the hydrolysis of alpha,alpha-trehalose into two molecules of D-glucose. Does not hydrolyze maltose, isomaltose, sucrose, cellobiose, p-nitrophenyl-alpha-D-glucopyranoside, and methyl-alpha-D-glucopyranoside. Is also inactive on alpha,beta-trehalose, beta,beta-trehalose, alpha,alpha-trehalose-6,6'-dibehenate, trehalulose, nigerose, and trehalose dimycolate.
